MNXR199528: reaction in the MetaNetX namespace

Reaction: L-alanine (MNXM1105732) + aldehydo-D-glucose (MNXM1364062) = N-(1-deoxy-D-fructos-1-yl)-L-alanine (MNXM1559589) + H2O (WATER)
Mass and charge balanced.
Compounds:
- L-alanine (MNXM1105732; chebi:57972), C3H7NO2, charge 0, SMILES C[C@H]([NH3+])C(=O)[O-]
- aldehydo-D-glucose (MNXM1364062; chebi:42758), C6H12O6, charge 0, SMILES O=C[C@H](O)[C@@H](O)[C@H](O)[C@H](O)CO
- N-(1-deoxy-D-fructos-1-yl)-L-alanine (MNXM1559589; metacycM:CPD-25241), C9H17NO7, charge 0, SMILES C[C@H]([NH2+]CC(=O)[C@@H](O)[C@H](O)[C@H](O)CO)C(=O)[O-]
- H2O (WATER; mnx:WATER), H2O, charge 0, SMILES [H]O[H]

The same reaction in each source database:
- MetaCyc RXN-22778: aldehydo-D-glucose + L-alanine => N-(1-deoxy-D-fructos-1-yl)-L-alanine + H2O
